Relations of Homo sapiens bis(3-azaniumylpropyl)azanium in HumanCyc, through Pathway Commons
The pairs below are inferred automatically from reactions and complexes. Any citations are for those, not for the pair itself.

bis(3-azaniumylpropyl)azanium is produced from 3,3,3-tetraminium(4+).